formaldehyde oxidation VI (H4MPT pathway)

Organisms with evidence: Methylorubrum extorquens AM1, Methanothermobacter thermautotrophicus
Source: MetaCyc
The source copy stores no step order; order and directions below are inferred from shared metabolites.

Identifier: PWY-1723
Pathway class: Formaldehyde Oxidation
Part of: superpathway of C1 compounds oxidation to CO2
Expected taxonomic range: Bacteria

Reactions in order:
1. 5,10-methylene-tetrahydromethanopterin + NAD(P)+ <=> 5,10-methenyltetrahydromethanopterin + NAD(P)H (EC 1.5.1.-; RXN-2883)
   enzyme: NAD(P)-dependent methylene H4MPT dehydrogenase, gene not recorded (protein MtdB)
   enzyme: NADP-dependent methylene tetrahydromethanopterin dehydrogenase [Methylobacterium extorquens], encoded by mtdA (MexAM1_META1p1728)
   enzyme: methylene tetrahydromethanopterin dehydrogenase [Methylobacterium extorquens], encoded by mtdB (MexAM1_META1p1761)
   enzyme: methylene tetrahydromethanopterin dehydrogenase, encoded by mtdB
   follows step 4
2. 5,10-methenyltetrahydromethanopterin + H2O <=> H+ + 5-formyl-tetrahydromethanopterin (EC 3.5.4.27; 3.5.4.27-RXN)
   enzyme: methenyltetrahydropterin cyclohydrolase [Methylobacterium extorquens], encoded by mch (MexAM1_META1p1763); activated by Na+
   enzyme: methenyl-H4SPT cyclohydrolase, gene not recorded (protein Mch)
   enzyme: methenyl-H4MPT cyclohydrolase, gene not recorded (protein Mch); activated by Mg2+; inhibited by 10-formyl-tetrahydromethanopterin, Mn2+
   enzyme: methenyl-H4MPT cyclohydrolase [Methanothermobacter thermautotrophicus], encoded by mch; located in cytosol
3. 5-formyl-tetrahydromethanopterin + H2O => H+ + formate + tetrahydromethanopterin (RXN-2884)
   enzyme: formyltransferase/hydrolase complex [Methylobacterium extorquens], encoded by fhcA (Q9FA42) + fhcB (Q9FA41) + fhcC (O69449) + fhcD (MexAM1_META1p1756); activated by K+, Na+; located in cytosol
4. formaldehyde + tetrahydromethanopterin => 5,10-methylene-tetrahydromethanopterin + H2O (EC 4.2.1.147; RXN-2882)
   enzyme: 5,6,7,8-tetrahydromethanopterin hydro-lyase [Methylobacterium extorquens], encoded by fae (MexAM1_META1p1766)

Genes (8): mtdA, mtdB, mch, fhcA, fhcB, fhcC, fhcD, fae
